importazole
Homo sapiens, Comparative Toxicogenomics Database, MeSH C568452

Importazole results in increased expression of mRNA:
- ATF4, DDIT3, EDEM1, HSP90B1, HSPA5, HSPA9 (PMID 28942281)

Importazole results in increased expression of protein:
- CDKN1A, CDKN1B (PMID 28811376)

Interactions in context:
- importazole inhibits the reaction [EDN1 protein results in increased expression of NPPB mRNA] (PMID 28942281)
- importazole inhibits the reaction [EDN1 protein results in increased expression of NPPB protein] (PMID 28942281)

Effects on cell and tissue processes:
- importazole results in increased negative regulation of cell population proliferation, in Ovary, Epithelial Cells, Cell Line, Tumor (PMID 28811376)
- importazole results in increased positive regulation of apoptotic process, in Ovary, Epithelial Cells, Cell Line, Tumor (PMID 28811376)
- importazole results in increased regulation of cell cycle, in Ovary, Epithelial Cells, Cell Line, Tumor (PMID 28811376)
